# scytalone:NADP+ delta5-oxidoreductase
KEGG reaction R02906

Equation:
Scytalone + NADP+ <=> 1,3,6,8-Naphthalenetetrol + NADPH + H+

Compounds:
- NADPH (C00005, C21H30N7O17P3)
- NADP+ (C00006, C21H29N7O17P3)
- H+ (C00080, H)
- Scytalone (C00779, C10H10O4)
- 1,3,6,8-Naphthalenetetrol (C04033, C10H8O4)

Substrate-product pairs:
- NADPH / NADP+ (RC00001)
- Scytalone / 1,3,6,8-Naphthalenetetrol (RC00802)

Enzymes:
- tetrahydroxynaphthalene reductase (EC 1.1.1.252)

Orthologs:
- tetrahydroxynaphthalene reductase (THNR, K17739)

Cross-references:
- RHEA: 21911
